Organism: Mycobacterium bovis (strain BCG / Tokyo 172 / ATCC 35737 / TMC 1019)

Member: Phosphoenolpyruvate transferase, gene fbiA (JTY_3286), UniProt C1AH35, EC 2.7.8.28
  enolpyruvoyl-2-diphospho-5'-guanosine + 7,8-didemethyl-8-hydroxy-5-deazariboflavin = dehydro coenzyme F420-0 + GMP + H(+) [RHEA:27510]
  Cofactors: Mg(2+)
  Function: Catalyzes the transfer of the phosphoenolpyruvate moiety from enoylpyruvoyl-2-diphospho-5'-guanosine (EPPG) to 7,8-didemethyl-8-hydroxy-5-deazariboflavin (FO) with the formation of dehydro coenzyme F420-0 and GMP.
  Evidence for the pathway: by sequence model
Member: Bifunctional F420 biosynthesis protein FbiB, gene fbiB (JTY_3287), UniProt C1AH36, EC 6.3.2.31, 6.3.2.34, 1.3.8.17
  oxidized coenzyme F420-0 + GTP + L-glutamate = oxidized coenzyme F420-1 + GDP + phosphate + H(+) [RHEA:30555]
  oxidized coenzyme F420-1 + GTP + L-glutamate = oxidized coenzyme F420-2 + GDP + phosphate + H(+) [RHEA:30523]
  oxidized coenzyme F420-(gamma-L-Glu)(n) + GTP + L-glutamate = oxidized coenzyme F420-(gamma-L-Glu)(n+1) + GDP + phosphate + H(+) [RHEA:51236]
  oxidized coenzyme F420-0 + FMN + H(+) = dehydro coenzyme F420-0 + FMNH2 [RHEA:60360]
  Cofactors: Mg(2+), Mn(2+), K(+)
  Evidence for the pathway: by sequence model
Member: Phosphoenolpyruvate guanylyltransferase, gene fbiD (JTY_2999), UniProt C1AG98, EC 2.7.7.105
  phosphoenolpyruvate + GTP + H(+) = enolpyruvoyl-2-diphospho-5'-guanosine + diphosphate [RHEA:30519]
  Function: Guanylyltransferase that catalyzes the activation of phosphoenolpyruvate (PEP) as enolpyruvoyl-2-diphospho-5'-guanosine, via the condensation of PEP with GTP. It is involved in the biosynthesis of coenzyme F420, a hydride carrier cofactor.
  Evidence for the pathway: by sequence model

Pathway: coenzyme F420 biosynthesis (cofactor biosynthesis) in Mycobacterium bovis (strain BCG / Tokyo 172 / ATCC 35737 / TMC 1019).
